MNXR204193: reaction in the MetaNetX namespace

Reaction: alpha-Hydroxyalprazolam (MNXM119736) [side 1] = alpha-Hydroxyalprazolam (MNXM119736) [side 2]
Mass and charge balanced. Transport between compartments.

The same reaction in each source database:
- VMH ALPZ_AOHte: Alpha-Hydroxyalprazolam [cytosol] => Alpha-Hydroxyalprazolam [extracellular]
- VMH ALPZ_AOHtepp: Alpha-Hydroxyalprazolam [cytosol] => Alpha-Hydroxyalprazolam [periplasm]
- VMH ALPZ_AOHtex: Alpha-Hydroxyalprazolam [extracellular] => Alpha-Hydroxyalprazolam [periplasm]
